stress fibers (stress fiber formation)
Signalling relations curated in SPIKE. Organism: Homo sapiens.
actin stress fiber formation

Upstream: PAK1 inhibits (-) stress fibers [Li 2010, PMID 20811717]
Upstream: Actin polymerization activates (+) stress fibers [Semina 2009, PMID 19463088]
Upstream: TPM1 activates (+) stress fibers by indirect [Houle 2007, PMID 17895359]
Upstream: myosin II activates (+) stress fibers by indirect [Kuo 2003, PMID 14600263]